Pathway: phospholipid metabolism
Organism: Mycobacterium tuberculosis (strain CDC 1551 / Oshkosh)

Class: Lipid metabolism

Member: Putative cardiolipin synthase, gene pgsA-1 (MT1870), UniProt P9WPG4, EC 2.7.8.41
  a CDP-1,2-diacyl-sn-glycerol + a 1,2-diacyl-sn-glycero-3-phospho-(1'-sn-glycerol) = a cardiolipin + CMP + H(+) [RHEA:32931]
  Location: Cell membrane; Multi-pass membrane protein
  Function: May catalyze the biosynthesis of cardiolipin from phosphatidylglycerol (PG) and CDP-diacylglycerol.
  Evidence for the pathway: by similarity
Member: Probable phosphatidylglycerophosphate synthase, gene pgsA-2 (MT2817), UniProt P9WPG2, EC 2.7.8.5
  a CDP-1,2-diacyl-sn-glycerol + sn-glycerol 3-phosphate = a 1,2-diacyl-sn-glycero-3-phospho-(1'-sn-glycero-3'-phosphate) + CMP + H(+) [RHEA:12593]
  Location: Cell membrane; Multi-pass membrane protein
  Evidence for the pathway: by similarity
